Inotuzumab ozogamicin (USAN/INN)
KEGG drug D08933
Also called: Inotuzumab ozogamicin (genetical recombination) (JAN); Besponsa (TN)

## Properties
Formula: C6518H10002N1738O2036S42
Exact mass: 146542.0817
Mol weight: 146632.38
Type: Antibody-drug conjugate

## Efficacy
Antineoplastic, DNA synthesis inhibitor, Anti-CD22 antibody

## Diseases
B-cell precursor acute lymphoblastic leukemia

## Targets
CD22 (SIGLEC2)

## Pathways of the targets
Cell adhesion molecule (CAM) interaction (hsa04514)
Hematopoietic cell lineage (hsa04640)
B cell receptor signaling pathway (hsa04662)

## Classification
Anatomical Therapeutic Chemical (ATC) classification > L ANTINEOPLASTIC AND IMMUNOMODULATING AGENTS > L01 ANTINEOPLASTIC AGENTS > L01F MONOCLONAL ANTIBODIES AND ANTIBODY DRUG CONJUGATES > L01FB CD22 (Clusters of Differentiation 22) inhibitors > L01FB01 Inotuzumab ozogamicin
USP drug classification > Antineoplastics > Monoclonal Antibody/Antibody-Drug Conjugate > Anti-CD22 Antibodies > Inotuzumab Ozogamicin
Therapeutic category of drugs in Japan > 4  Agents affecting cellular function > 42  Antineoplastics > 423  Antibiotics > 4239  Others
Target-based classification of drugs > Cell surface molecules and ligands > Cell adhesion molecules: Ig superfamiy > SIGLEC family > CD22 (SIGLEC2)
New drug approvals in the USA [br08319.html] > New molecular entities and new therapeutic biological products
New drug approvals in Europe [br08329.html] > European public assessment reports (EPAR) authorised medicine
New drug approvals in Japan [br08318.html] > Drugs with new active ingredients
New drug approvals in the USA, Europe and Japan [br08328.html] > Approval dates by FDA, EMA and PMDA
Pharmacogenomic biomarkers [br08341.html] > Somatic variations in targeted cancer therapies

## Comment
Therapeutic category: 4239
ATC code: L01FB01
Product: D08933<JP/US>

## Cross-references
CAS: 635715-01-4
PubChem: 96025616
